# TAO kinase 3
Class: enzyme
Family: TAO subfamily
Genes: human TAOK3; mouse Taok3; rat Taok3

Ligands:
- AMG28 (inhibitor, inhibition; pIC50 7.3; human; PMID 36111834)
- compound 1 [PMID: 24793884] (inhibitor, inhibition; human; PMID 24793884)
- compound 89S [PMID: 19115845] (inhibitor, inhibition; pIC50 6.9; human; PMID 19115845)